Caption: A schematic representation of three biosynthetic pathways of interest in chicory. Question marks indicate enzymes that have been characterized biochemically but are not supported by molecular data. (A) Sesquiterpene lactone (STL) biosynthetic pathway in chicory based on the studies of De Kraker et al. [], Cankar et al. [], Testone et al. [], and Bogdanovic et al. []; (B) putative metabolic pathways involved in hydroxycinnamic acid (HCA) biosynthesis in plants and the two main enzymes HCT and HQT according to Legrand et al. []; (C) model of inulin metabolism, proposed by Van Laere and Van Den Ende [] and Shoorideh et al. [].
Paper: Genome-Wide Datasets of Chicories (Cichorium intybus L.) for Marker-Assisted Crop Breeding Applications: A Systematic Review and Meta-Analysis. Samela Draga, et al. Int J Mol Sci. 2023 Jul;24(14):11663. PMC10380310, F4
Pathway figure: Genome-Wide Datasets of Chicories (Cichorium intybus L.) for Marker-Assisted Crop Breeding Applications: A Systematic Review and Meta-Analysis
